Ganglioside Gal(Fuc)-GA1(d18:0)

SwissLipids class SLM:000758361.
Synonyms: alpha-D-galactosyl-(1->3)-[alpha-L-fucosyl-(1->2)]-beta-D-galactosyl-(1->3)-N-acetyl-beta-D-galactosaminyl-(1->4)-beta-D-galactosyl-(1->4)-beta-D-glucosyl-(1<->1')-ceramide(d18:0)
Parent class: alpha-D-galactosyl-(1->3)-[alpha-L-fucosyl-(1->2)]-beta-D-galactosyl-(1->3)-N-acetyl-beta-D-galactosaminyl-(1->4)-beta-D-galactosyl-(1->4)-beta-D-glucosyl-(11')-ceramide
Formula: C57H101N2O32R
SMILES: O[C@H]1[C@H](O[C@@H](O[C@@H]2[C@H]([C@H](O[C@@H]3[C@H](O)[C@H]([C@H](O[C@@H]4[C@H](O[C@@H](OC[C@@H]([C@@H](CCCCCCCCCCCCCCC)O)NC(=O)*)[C@@H]([C@H]4O)O)CO)O[C@@H]3CO)O)O[C@H](CO)[C@@H]2O)NC(C)=O)[C@@H]([C@H]1O[C@H]5O[C@@H]([C@@H]([C@@H]([C@H]5O)O)O)CO)O[C@@H]6O[C@H]([C@H]([C@H]([C@@H]6O)O)O)C)CO
ChEBI: CHEBI:142143
Lipid structures in the class: 85